ERBB4: innate immunity interactions
Curated in InnateDB. Organism: Homo sapiens.

- NME2 physically associates with ERBB4 promoter (physical association; ERBB4 DNA). chromatin immunoprecipitation assay, epithelial cell of lung, lung adenocarcinoma cell line, PMID 25249619